Acidic Calcium Stores of Saccharomyces cerevisiae
Acidic Calcium Stores of Saccharomyces cerevisiae. Kyle W. Cunningham. Cell Calcium. ;50(2):129-138. PMC3137693, F2

Toxins (e.g. tunicamycin) and antifungals (e.g. fluconazole) that disrupt secretory protein biogenesis or membrane biogenesis lead to membrane stresses and activation of a MAP kinase (Slt2) that activates a high-affinity Ca2+ influx system (HACS; Cch1, Mid1, Ecm7). Downstream signaling pathways help to alleviate the stress by boosting secretory performance. Mutants that lack the secretory pathway Ca2+ pump (Pmr1) or other factors important in vesicle-mediated trafficking pathways (e.g. Kex2) result in membrane stresses that constitutively activate Slt2 and HACS. Cells containing calcineurin survive these stresses whereas cells lacking calcineurin die by poorly understood necrosis-like mechanism.
